Bleomycins (cpd22467) in ModelSEED biochemistry

formula C50H73N17O21RS2, charge 1; SMILES *NC(=O)c1csc(-c2csc(CCNC(=O)[C@@H](NC(=O)[C@@H](C)[C@H](O)[C@@H](C)NC(=O)[C@@H](NC(=O)c3nc([C@H](CC(N)=O)NC[C@H]([NH3+])C(N)=O)nc(N)c3C)[C@@H](O[C@@H]3O[C@@H](CO)[C@@H](O)[C@H](O)[C@@H]3O[C@H]3O[C@H](CO)[C@@H](O)[C@H](OC(N)=O)[C@@H]3O)c3c[nH]cn3)[C@@H](C)O)n2)n1

Synonyms: a bleomycin

MetaCyc Bleomycins

Consumed in:
- H2O + Bleomycins <=> Deamido-bleomycins (rxn18127, EC 3.4.22.40)
- H2O + Bleomycins <=> NH3 + Deamido-bleomycins (rxn59982)